Sine oculis homeobox 1 gene expression, increased leads to Sine oculis homeobox 1 protein expression, increased
Key event relationship 3562, AOP-Wiki
Upstream event: Sine oculis homeobox 1 gene expression, increased
Downstream event: Sine oculis homeobox 1 protein expression, increased

Taxa (evidence): Homo sapiens (high), Mus musculus (high), Vertebrates
Life stages: Not Otherwise Specified, Adult, reproductively mature (high)
Sex: Female (high), Unspecific

Part of:
- Early-life estrogen receptor agonism leading to endometrial adenosquamous carcinoma via promotion of sine oculis homeobox 1 progenitor cells (AOP 167)

Description:
Sine oculis homeobox 1 (SIX1) gene expression leads to Sine oculis homeobox 1 protein expression via standard cellular transcription and translation processes.

Evidence collection:
This Key Event Relationship was part of an Environmental Protection Agency effort to develop AOPs that establish scientifically supported causal linkages between alternative endpoints measured using new approach methodologies (NAMs) and guideline apical endpoints measured in Tier 1 and Tier 2 test guidelines (U.S. EPA, 2024) employed by the Endocrine Disruptor Screening Program (EDSP). A series of key events that represent significant, measurable, milestones connecting molecular initiation to apical endpoints indicative of adversity were identified based on scientific review articles and empirical studies. Additionally, scientific evidence supporting the causal relationships between each pair of key events was assembled and evaluated. The present effort focused primarily on empirical studies with laboratory rodents and other mammals.
Xin, Li, & Yang 2016 was used as an originating publication followed by further investigation of the bibliography and google scholar to retrieve full articles.

Biological plausibility:
Transcription and translation processes, which are foundational to virtually all protein-coding genes, apply to SIX1.

Empirical evidence:
Xin, Li, & Yang 2016 used two endometrial cell lines, HEC1B and Ishikawa, to investigate the effects of gene overexpression and knockdown on subsequent SIX1 gene and protein expression. Overexpression via plasmid transfection in the HEC1B line resulted in upregulated SIX1 protein and mRNA expression. Knockout via siRNA transfection in the Ishikawa line resulted in downregulated SIX1 protein and mRNA expression. These observations directly demonstrate alteration in in SIX1 transcript levels resulting in corresponding changes in protein levels, affirming the standard transcription and translation relationship for this gene.

Time scale:
In the case of Xin, Li, & Yang 2016, western blots and RT-qPCR were conducted 48 hours after transfection. The transcription and translation process, generally, has been shown to take anywhere from a minute to several hours to reach a functional protein.

Taxonomic applicability:
Taxonomic Applicability
The empirical evidence presented here is limited to human endometrial cell lines. However, given fundamental transcription and translation principles, it could be reasonably concluded that SIX1 gene expression would result in SIX1 protein expression in all species where SIX1 is present.
Lifestage Applicability
The endometrial cell lines presented in the empirical evidence originated from 39 (Ishikawa) and 71-year-old (HEC1B) female patients. Again, given fundamental transcription and translation principles, it could be reasonably concluded that SIX1 gene expression would result in SIX1 protein expression in all lifestages where SIX1 is present.
Sex Applicability
The empirical evidence presented here is limited to female patients. SIX1 is not sex-restricted however, so this relationship could be expected to occur in any sex.

References:
Xin, X., Li, Y., & Yang, X. (2016). SIX1 is overexpressed in endometrial carcinoma and promotes the malignant behavior of cancer cells through ERK and AKT signaling. Oncology letters, 12(5), 3435-3440.